TTN (titin)
Homo sapiens, iPTMnet

Substrates (phosphorylation sites) (1):
- TCAP (titin-cap): S157 (HPRD); PMID 9804419
